A KEGG ortholog group

## Functional classification
KEGG Orthology (KO) > Not Included in Pathway or Brite > Unclassified: metabolism > Enzymes with EC numbers

This ortholog is streptokinase A.
KEGG ortholog K14745
Symbol: ska
EC: 3.4.-.-

## References
Johnsen LB et al. Purification and cloning of a streptokinase from Streptococcus uberis. Infect Immun 67:1072-8 (1999) PMID:10024545
